Regulon: NTL8 regulon
Species: Arabidopsis thaliana
Database: ATRM (Arabidopsis Transcriptional Regulatory Map)
Regulator gene: AT2G27300, NTM1-like 8

Repressed targets (1):
- FT (AT1G65480), PEBP (phosphatidylethanolamine-binding protein) family protein: PMID 17158162
